Relations of Homo sapiens MIR3940 in Comparative Toxicogenomics Database, through Pathway Commons

MIR3940 is affected by beryllium sulfate [PMID 33197057]; chromium(6+) [PMID 26860703].